IscR regulon
Citrobacter koseri ATCC BAA-895, RegPrecise 3

Biological process: Iron-sulfur cluster biogenesis
Effector: Iron-sulfur cluster redox state
Regulator family: Rrf2
Regulator locus tag: CKO_00250
Regulog: IscR - Enterobacteriales
Regulator type: Transcription factor
Regulation mode: activator (repressor)
Size: 10 genes in 3 operons
Method: comparative genomics reconstruction; positions are relative to the first gene's start codon

Regulated operons:
- nfuA. Site: ATAACCAAGTAAAATAGTCAACTAT at -37 (score 6.7). Genes: nfuA (CKO_04835): NfuA Fe-S protein maturation.
- erpA. Site: ATACTTGAATGAAATACCAGGGTAT at -88 (score 5.2). Genes: erpA (CKO_03211): ErpA, essential respiratory protein A / probable iron binding protein from the HesB_IscA_SufA family.
- iscR-iscS-iscU-iscA-hscB-hscA-fdx-yfhJ. Sites: ATACCTGACTAAATTAGTCAAGTAA at -132 (score 6.8); ATAGTTGACTGATTTAGTCGGGAAT at -107 (score 6). Genes: iscR (CKO_00250): Iron-sulfur cluster regulator IscR; iscS (CKO_00251): Cysteine desulfurase (EC 2.8.1.7), IscS subfamily; iscU (CKO_00252): Iron-sulfur cluster assembly scaffold protein IscU; iscA (CKO_00253): Iron binding protein IscA for iron-sulfur cluster assembly; hscB (CKO_00254): co-chaperone protein HscB; hscA (CKO_00255): Chaperone protein HscA; fdx (CKO_00256): ferredoxin, 2Fe-2S type, ISC system; yfhJ (CKO_00257): putative Fe-S cluster assembly protein.
